Target: CALCB
Organism: Homo sapiens
Identifier: P10092
Protein name: Calcitonin gene-related peptide 2

Regulation collected from pathway and interaction resources:
- FOSB+JUN complex induces transcription of CALCB [ExTRI, NTNU.Curated; PMID 17481780]
- FOSB+JUNB complex induces transcription of CALCB [ExTRI, NTNU.Curated; PMID 17481780]
- FOSB+JUND complex induces transcription of CALCB [ExTRI, NTNU.Curated; PMID 17481780]
- FOSL1+JUN complex induces transcription of CALCB [ExTRI, NTNU.Curated; PMID 17481780]
- FOSL1+JUNB complex induces transcription of CALCB [ExTRI, NTNU.Curated; PMID 17481780]
- FOSL1+JUND complex induces transcription of CALCB [ExTRI, NTNU.Curated; PMID 17481780]
- FOSL2+JUN complex induces transcription of CALCB [ExTRI, NTNU.Curated; PMID 17481780]
- FOSL2+JUNB complex induces transcription of CALCB [ExTRI, NTNU.Curated; PMID 17481780]
- FOSL2+JUND complex induces transcription of CALCB [ExTRI, NTNU.Curated; PMID 17481780]
- FOS+JUN complex induces transcription of CALCB [ExTRI, NTNU.Curated; PMID 17481780]
- FOS+JUNB complex induces transcription of CALCB [ExTRI, NTNU.Curated; PMID 17481780]
- FOS+JUND complex induces transcription of CALCB [ExTRI, NTNU.Curated; PMID 17481780]
- FOXP3 (Forkhead box protein P3) regulates transcription of CALCB [HTRIdb; PMID 20554955]
- JUN complex induces transcription of CALCB [ExTRI, NTNU.Curated; PMID 17481780]
- JUN (Transcription factor Jun) induces transcription of CALCB [NTNU.Curated; PMID 17481780]
- JUNB complex induces transcription of CALCB [ExTRI, NTNU.Curated; PMID 17481780]
- JUNB+JUND complex induces transcription of CALCB [ExTRI, NTNU.Curated; PMID 17481780]
- JUND complex induces transcription of CALCB [ExTRI, NTNU.Curated; PMID 17481780]
- JUN+JUNB complex induces transcription of CALCB [ExTRI, NTNU.Curated; PMID 17481780]
- JUN+JUND complex induces transcription of CALCB [ExTRI, NTNU.Curated; PMID 17481780]

Intercellular roles and location: ecm, extracellular, ligand, secreted